LMF2, lipase maturation factor 2 (Homo sapiens)
===============================================

Lipid-related gene in the LIPID MAPS Proteome Database (LMP006696). Gene ID 91289. UniProt Q9BU23.

Synonyms: TMEM112B; TMEM153
Map Location: 22q13.33
GO component: endoplasmic reticulum (IEA); integral component of membrane (IEA); membrane (IDA)
Domains: Lipase maturation factor